MNXR154032: 4-methyl-trans-hex-2-enoyl-ACP NAD oxidoreductase A-specific

Reaction: 4-methyl-trans-hex-2-enoyl-ACP + NADPH = 4-methyl-hexanoyl-ACP + NADP(+)
Not balanced or not checked.

The same reaction in each source database:
- BiGG 4MTHACP (4-methyl-trans-hex-2-enoyl-ACP NAD oxidoreductase A-specific): Nicotinamide adenine dinucleotide phosphate + 4-methyl-hexanoyl-ACP = H+ + Nicotinamide adenine dinucleotide phosphate - reduced + 4-methyl-trans-hex-2-enoyl-ACP
